RHEA:68488: (2R)-2-hydroperoxytetradecanoate + H(+) = tridecanal + CO2 + H2O

Left side:
- (2R)-2-hydroperoxytetradecanoate: CHEBI:149617; formula C14H27O4, charge -1; SMILES CCCCCCCCCCCC[C@@H](OO)C(=O)[O-]
- H(+) [hydron]: CHEBI:15378; formula H, charge 1; SMILES [H+]
Right side:
- tridecanal: CHEBI:89816; formula C13H26O, charge 0; SMILES CCCCCCCCCCCCC=O
- CO2 [carbon dioxide]: CHEBI:16526; formula CO2, charge 0; SMILES O=C=O
- H2O [water]: CHEBI:15377; formula H2O, charge 0; SMILES O
Reaction SMILES (left to right): CCCCCCCCCCCC[C@@H](OO)C(=O)[O-].[H+]>>[H]C(=O)CCCCCCCCCCCC.O=C=O.[H]O[H]
Status: approved, chemically balanced.
Comment: This reaction can occur spontaneously. Published in: Akakabe, Y., Matsui, K., and Kajiwara, T. Enantioselective alpha-hydroperoxylation of long-chain fatty acids with crude enzyme of marine green alga Ulva pertusa. Tetrahedron Lett. 40(6) (1999) 1137–1140. dx.doi.org/10.1016/S0040-4039(98)02547-7
Specific form of: a (2R)-2-hydroperoxy fatty acid + H(+) = a fatty aldehyde + CO2 + H2O (RHEA:68476)
